Ppara: innate immunity interactions
Curated in InnateDB. Organism: Mus musculus.

Lpin1 interacts with Ppara (physical association). anti tag coimmunoprecipitation, fibroblast, kidney cell line, PMID 20392859
Med1 interacts with Ppara (physical association; Ppara dna). chromatin immunoprecipitation assay, brown adipose tissue, PMID 25644604
Ppara interacts with G6pc (physical association; Ppara dna, G6pc dna). chromatin immunoprecipitation assay, liver, PMID 25695641
Ppara interacts with Igfbp2 (physical association; Ppara dna, Igfbp2 dna). chromatin immunoprecipitation assay, liver, PMID 25695641
Ppargc1a interacts with Ppara (physical association). anti tag coimmunoprecipitation, fibroblast, kidney cell line, PMID 20392859